Organism: Bartonella quintana str. Toulouse
EC: 5.3.1.6
Specific function: Catalyzes the reversible conversion of ribose-5-phosphate to ribulose 5-phosphate.
Domains: Rib_5-P_isom_A (PF06026)

Associated metabolites
ribose-5-phosphate

Pathways
Biosynthesis of amino acids (map01230); Biosynthesis of secondary metabolites (map01110); Carbon metabolism (map01200); Microbial metabolism in diverse environments (map01120); Pentose phosphate pathway (map00030)

Gene Ontology
Biological process: pentose-phosphate shunt, non-oxidative branch
Molecular function: ribose-5-phosphate isomerase activity

References
PMID 15210978

Protein: Ribose-5-phosphate isomerase A (gene RPIA, UniProt Q6FZP1, HMDBP14156); also called Phosphoriboisomerase A, PRI